Pathway figure: Longitudinal multistage observation model, including a lung cancer pathway (top) and an effective other-cause mortality pathway (bottom)
Paper: Longitudinal multistage model for lung cancer incidence, mortality, and CT detected indolent and aggressive cancers. William D. Hazelton, et al. Math Biosci. ;240(1):20-34. PMC3412888, F1

Caption: Longitudinal multistage observation model, including a lung cancer pathway (top) and an effective other-cause mortality pathway (bottom). The longitudinal data used for model calibration consist of individual smoking histories and variable combinations of sequential events, or observations. The lung cancer pathway includes three cell populations (circles), with j = 0 representing a deterministic number of normal stem cells, and two stochastic stages (j = 1 and j = 2) representing populations of pre-malignant and malignant cells, respectively. Pre-malignant and malignant cells undergo stochastic birth at rates αj, death or differentiation at rates βj, and mutation at rates μj,j+1 (with mutation modeled as an asymmetric cell division process), and observations at rates ξk. Observation probabilities in the lung cancer pathway (boxes labeled k = 0, ···, 3) are related to the size of the malignant cell population (j = 2), and also to the indolent cell population (j = 2′) for CT screening. Survivals and hazards for CT screen detection and histological confirmation of lung cancer (k = 1), lung cancer incidence (k = 2), and lung cancer morality (k = 3) are conditioned on subjects being healthy at study entry (k = 0) and on prior observations. Symbols δ represent a fraction of states or observations, with δ2 representing the indolent fraction of lung cancers that are detectable by CT and histologically confirmed as lung cancers while not contributing to lung cancer incidence or death during follow-up; δ3 is the “missing” fraction of expected lung cancer deaths that do not occur due to apparent cure, treatment related delay of death beyond end of follow up, or excess other-cause mortality after lung cancer incidence; δ4 is the sub-fraction of previously diagnosed lung cancers that (due to morbidity or misclassification) contribute to excess other-cause mortality instead of lung cancer mortality. The other-cause mortality pathway is separate from the lung cancer pathway. However, individual deaths occur through a competition between these pathways. Similar notation is used for the other-cause mortality pathway with k = 4 representing other-cause death, but with effective rates that are not interpretable in terms of cell kinetics. The pi (i = 1, ··· 19) label model parameters which are estimated from likelihood-based fitting to cohort data (See ).
